alpha-D-arabinopyranose (cpd23211) in ModelSEED biochemistry

formula C5H10O5, charge 0, mass 150.0; SMILES O[C@H]1[C@H](O)[C@@H](O)OC[C@H]1O; InChIKey SRBFZHDQGSBBOR-MBMOQRBOSA-N

MetaCyc CPD-12047

Formed in:
- H2O [inside] + ATP [inside] + alpha-D-arabinopyranose [outside] => ADP [inside] + Phosphate [inside] + H+ [inside] + alpha-D-arabinopyranose [inside] (rxn18393, EC 3.6.3.17)
Consumed in:
- NADP + alpha-D-arabinopyranose <=> NADPH + H+ + D-Arabinono-1,4-lactone (rxn35587, EC 1.1.1.117)
- NAD + alpha-D-arabinopyranose <=> NADH + H+ + D-Arabinono-1,4-lactone (rxn35588, EC 1.1.1.117)